PSMC1 (proteasome (prosome, macropain) 26S subunit, ATPase, 1)
Signalling relations curated in SPIKE. Organism: Homo sapiens.

- Member of: 26S proteosome (complex)
- Interacts with: TRAF6 (Y2H) [PMID 14743216, 17145710]; CCDC85B (Y2H) [PMID 16189514]; NFKB2 (Y2H) [PMID 14743216, 17145710]; ATG5 (Y2H) [PMID 17145710]; PAAF1 (Y2H) [PMID 17145710, 17353931]; TNFRSF10D (Y2H) [PMID 17145710]; ATXN7 (IP) [PMID 16713569]; PSMD6 (Y2H) [PMID 17145710, 17353931]; TNIK (Y2H) [PMID 17145710]; PSMD7 (IP) [PMID 16189514]; PSMD4 (IP) [PMID 16990800]; PSMD5 (IP) [PMID 16189514]; PSMD2 (IP) [PMID 16189514]; PSMC2 (IP) [PMID 16189514]; PSMC4 (Y2H) [PMID 17145710, 17353931]; PSMD13 (IP) [PMID 17353931]; PSMD10 (Y2H) [PMID 17145710, 17353931]; HLA-B (Y2H) [PMID 17145710]; FTSJ1 (Y2H) [PMID 17145710]